Proposed putative mechanism of action of NESF and NLP in the regulation of GH synthesis in the mammalian somatotrophs
Nesfatin-1 and nesfatin-1-like peptide suppress growth hormone synthesis via the AC/PKA/CREB pathway in mammalian somatotrophs. Emilio J. Vélez, et al. Sci Rep. 2020;10:16686. PMC7541516, F7

Schematic representation of the proposed putative mechanism of action of NESF and NLP in the regulation of GH synthesis in the mammalian somatotrophs. While the GH-secretagogue ghrelin (GRL) activates the cAMP/PKA/CREB pathway to stimulate the synthesis of GH through a GPCR with a Gα-stimulatory subunit (Gαs), NESF and NLP prevent the activation of this signalling pathway by the adenylyl cyclase stimulator forskolin (FK). However, the phosphorylation of CREB is not compromised when the pathway is directly activated at the level of PKA by the cAMP-analog CPT. These results suggest that exogenous nucleobindin encoded peptides likely exert their effects by the inhibition of the adenylyl cyclase, possibly through a GPCR associated with a Gα-inhibitory subunit (Gαi). Figure created with BioRender.com tools.
